Ortholog: energy-converting hydrogenase B subunit L
KEGG ortholog K14121
Symbol: ehbL

Functional classification
- KEGG Orthology (KO) > Not Included in Pathway or Brite > Unclassified: metabolism > Energy metabolism

Cross-references
- COG: COG1143

References
- Thauer RK et al. Methanogenic archaea: ecologically relevant differences in energy conservation. Nat Rev Microbiol 6:579-91 (2008) doi:10.1038/nrmicro1931
- Tersteegen A and Hedderich R. Methanobacterium thermoautotrophicum encodes two multisubunit membrane-bound [NiFe] hydrogenases. Transcription of the operons and sequence analysis of the deduced proteins. Eur J Biochem 264:930-43 (1999) doi:10.1046/j.1432-1327.1999.00692.x
- Anderson I et al. Genomic characterization of methanomicrobiales reveals three classes of methanogens. PLoS One 4:e5797 (2009) doi:10.1371/journal.pone.0005797
